Betaine biosynthesis via choline pathway in Staphylococcus haemolyticus (strain JCSC1435)

Class: Amine and polyamine biosynthesis

Sub-pathway: betaine aldehyde from choline (cytochrome c reductase route)
Step 1 of 1: Oxygen-dependent choline dehydrogenase, gene betA (SH0429), UniProt Q4L9D7, EC 1.1.99.1, 1.2.1.8
  choline + A = betaine aldehyde + AH2 [RHEA:17433]
  betaine aldehyde + NAD(+) + H2O = glycine betaine + NADH + 2 H(+) [RHEA:15305]
  Cofactors: FAD
  Evidence for the pathway: by sequence model
